Protein: Scn10a (sodium voltage-gated channel alpha subunit 10)
Species: Rattus norvegicus
Database: PhosphoSitePlus regulatory sites
Protein type: Channel, sodium; Membrane protein, integral; Membrane protein, multi-pass
UniProt: Q62968

Modified sites with a known effect (3):
- S551 phosphorylation: QTGPLPRsPLPQSPN | function: activity, induced | note: increases SCN10A sodium channel current density | PMID 18354022
- S556 phosphorylation: PRSPLPQsPNPGRRH | function: activity, induced | note: increases SCN10A sodium channel current density | PMID 18354022
- S1452 phosphorylation: NAMKKLGsKKPQKPI | function: activity, induced | note: increase Channel function | PMID 22426212
